Candidate Homo sapiens genes, from OCR of the figure and alias matching: MTOR, TSC2, DYRK3, G3BP1, DEPTOR, MLST8

Caption: Regulation of mTORC1 pathway by condensate. a Stress granules (SGs) formed in response to cellular stress incorporate components of the mTORC1 pathway, including TSC2, mTOR, S6K1/2, and RAPTOR. These SGs act as dynamic assemblies that sequester various proteins, altering cellular signaling under stress conditions. During cellular stress, DYRK3, a stress-responsive kinase, is inactivated and sequestered within SGs. This process sequesters mTOR away from the cytoplasm, preventing its assembly into mTORC1 complexes and thereby inhibiting downstream signaling pathways involved in RNA translation and protein synthesis. b mTORC1-mediated phosphorylation of PGL-1/-3 triggers stress-induced phase separation, forming PGL granules that resist autophagic degradation. c Spliceosomes are essential for processing RNA transcripts in eukaryotic cells by removing introns and joining exons in pre-mRNAs. They are composed of UsnRNPs, which are synthesized in a complex, tightly regulated process. mTOR acts as potential regulators of SMN complex condensates, linking them to RNA processing and cellular signaling
Paper: Emerging regulatory mechanisms and functions of biomolecular condensates: implications for therapeutic targets. Soyoung Jeon, et al. Signal Transduct Target Ther. 2025;10(NA). PMC11701242, F10
Pathway figure: MTORC1 pathway by condensate
